FAM124B
Organism: Homo sapiens
Identifier: Q9H5Z6
Protein name: Protein FAM124B

Regulation collected from pathway and interaction resources:
- Binding partners, no direction known: CCDC85B [HPRD, SPIKE; PMID 16189514]; EFEMP2 [HPRD, SPIKE; PMID 16189514, 17145710]; MDFI [HPRD, IntAct, SPIKE; PMID 16189514, 19060904, 19447967, 17145710]; MTUS2 [HuRI, IntAct; PMID 30886144, 32296183]; TLE5 [HuRI, InnateDB; PMID 25416956]; TRIM37 [HPRD, SPIKE; PMID 16189514, 17145710]; TRIP6 [HPRD, SPIKE; PMID 16189514, 17145710]

Intercellular roles and location: intracellular